DHB-glycyl-arginyl-DhbF (cpd36242) in ModelSEED biochemistry

formula C27H40N5O14PR2S, charge 0; SMILES *[NH2+][C@@H](COP(=O)([O-])OCC(C)(C)[C@@H](O)C(=O)NCCC(=O)NCCSC(=O)[C@@H](NC(=O)CNC(=O)c1cccc(O)c1O)[C@@H](C)O)C(*)=O

Synonyms: a 2,3-dihydroxybenzoyl-glycyl-L-arginyl-[DhbF non-ribosomal peptide synthase]

MetaCyc DHB-glycyl-arginyl-DhbF

Formed in:
- DHB-glycyl-DhbF + Threonyl-DhbF <=> H+ + ACP + DHB-glycyl-arginyl-DhbF (rxn48248)
Consumed in:
- 3 DHB-glycyl-arginyl-DhbF <=> Corynebactin + 3 ACP (rxn46115)